Ortholog: zinc finger and BTB domain-containing protein 39
KEGG ortholog K10511
Symbol: ZBTB39

Functional classification
KEGG Orthology (KO) > Brite Hierarchies > Protein families: genetic information processing > Transcription factors
KEGG Orthology (KO) > Brite Hierarchies > Protein families: genetic information processing > Ubiquitin system
Transcription factors > Eukaryotic type > Zinc finger > Cys2His2 BTB-ZF factors
Ubiquitin system > Ubiquitin ligases (E3) > Multi subunit type E3 > Cul3 complex > Adoptor and target recognizing subunit (BTB)

Genes in model organisms
Homo sapiens (human): ZBTB39
Mus musculus (house mouse): Zbtb39
Rattus norvegicus (rat): Zbtb39
Danio rerio (zebrafish): zbtb39
